Reaction: cis-aconitate (MNXM1092518) + H2O (WATER) = D-erythro-isocitrate (MNXM3963)
Mass and charge balanced.

The same reaction in each source database:
- ModelSEED: D-erythro-Isocitric acid = H2O + cis-Aconitate

Names: isocitrate hydro-lyase (cis-aconitate-forming); R01900; aconitate hydratase
EC numbers: 4.2.1.3 (aconitate hydratase)
Source identifiers: ModelSEED rxn15281
MetaNetX MNXR173260
